Regulated entity: VWF
Type: protein
Organism: Homo sapiens
Identifier: P04275
Protein name: von Willebrand factor

Curated causal relations that act on it:
Blood vessel damage (stimulus) up-regulates VWF (indirect).
  Evidence (NBK559062; Homo sapiens): Exposed VWF bound to collagen from vascular injury and endothelial damage adheres to the GPIb receptor on platelets to initiate signaling pathways for platelet activation, the next step in primary hemostasis. VW VWF released by Weibel-Palade bodies or alpha-granules can enter circulation or accumulate in the subendothelial matrix binding to collagen through its A3 domain. Once exposed under high shear stress conditions in the arterial circulation, VWF can bind to platelets via its A1 domain.

NBEAL2 (Neurobeachin-like protein 2) up-regulates VWF (indirect).
  Evidence (PMID 28082341; Homo sapiens, blood platelet): Recent in vitro megakaryopoiesis studies using HSCs from GPS patients with NBEAL2 mutations showed normal MK differentiation with defective proplatelet formation and reduced α-granule proteins such as von Willebrand factor (VWF), thrombospondin and P-selectin.

Platelet_alpha_granule_formation (phenotype) up-regulates VWF (indirect).
  Evidence (NBK559062; Homo sapiens): Exposed VWF bound to collagen from vascular injury and endothelial damage adheres to the GPIb receptor on platelets to initiate signaling pathways for platelet activation, the next step in primary hemostasis. VW VWF released by Weibel-Palade bodies or alpha-granules can enter circulation or accumulate in the subendothelial matrix binding to collagen through its A3 domain. Once exposed under high shear stress conditions in the arterial circulation, VWF can bind to platelets via its A1 domain.

FURIN (Furin) up-regulates the activity of VWF by cleavage.
  Evidence (PMID 8218226; COS-1 cell): Like PACE,PACE4 was able to process pro-vWF to its mature form, and efficient cleavage required both the P4 arginine and the P2 lysine

PCSK6 (Proprotein convertase subtilisin/kexin type 6) up-regulates the activity of VWF by cleavage.
  Evidence (PMID 8218226): Like PACE,PACE4 was able to process pro-vWF to its mature form, and efficient cleavage required both the P4 arginine and the P2 lysine

FAM20C (Extracellular serine/threonine protein kinase FAM20C) up-regulates the activity of VWF by phosphorylation.
  Evidence (PMID 30864273; Homo sapiens): In vitro phosphorylation of von Willebrand factor by FAM20c enhances its ability to support platelet adhesion.

ERG (Transcriptional regulator ERG) increases the expression of VWF by transcriptional regulation (indirect).
  Evidence (PMID 9444957; Homo sapiens, HeLa cell): Cotransfection of Ets-1 and Erg expression plasmids is sufficient to induce the -60/+19 vWF promoter activity in HeLa cells.

ETS1 (Protein C-ets-1) increases the expression of VWF by transcriptional regulation (indirect).
  Evidence (PMID 9444957; Homo sapiens): Cotransfection of Ets-1 and Erg expression plasmids is sufficient to induce the -60/+19 vWF promoter activity in HeLa cells.

FGG (Fibrinogen gamma chain) down-regulates the activity of VWF by binding.
  Evidence (PMID 2243140; Homo sapiens; Regulation): Fibrinogen y-chain carboxyterminal (GQQHHLGGAKQAGDV) peptides inhibit fibrinogen, fibronectin (Fn), vitronectin, and von Willebrand factor (vWF) binding to the platelet glycoprotein Ilb-Illa complex (GP lIbII1a).

ADAMTS13 (A disintegrin and metalloproteinase with thrombospondin motifs 13) down-regulates the activity of VWF by cleavage.
  Evidence (PMID 23020315; Homo sapiens): Proteolytic degradation of VWF by ADAMTS-13 downregulates the proinflammatory potential of VWF.

ARNTL (Basic helix-loop-helix ARNT-like protein 1) represses the expression of VWF by transcriptional regulation.
  Evidence (PMID 20658528; Mus musculus, aorta endothelium): We also show that major circadian transcriptional regulators CLOCK and Bmal1 directly regulate the activity of vWF promoter and that lack of Bmal1 results in upregulation of vWF both at mRNA and protein level. Here we report a direct regulation of vWF expression in endothelial cells by biological clock gene Bmal1. This study establishes a mechanistic connection between Bmal1 and cardiovascular phenotype.

CLOCK/BMAL1 (complex: ARNTL, CLOCK) represses the expression of VWF by transcriptional regulation.
  Evidence (PMID 20658528; Mus musculus, aorta endothelium): We also show that major circadian transcriptional regulators CLOCK and Bmal1 directly regulate the activity of vWF promoter and that lack of Bmal1 results in upregulation of vWF both at mRNA and protein level. Here we report a direct regulation of vWF expression in endothelial cells by biological clock gene Bmal1. This study establishes a mechanistic connection between Bmal1 and cardiovascular phenotype.